Pathway figure: Mechanistic study and plausible mechanistic pathway
Paper: Rh(iii)-catalyzed heteroannular-selective heteroarylation of biaryls: facile access to heteroacenes with sulfur-embedded 5–7 ring topology. Zhanhui He, et al. Chem Sci. 2026 Jan 3;17(9). PMC12794288, S3
Automatic matches of the figure's words to Homo sapiens gene names (unchecked): MB21D2, RPRD1B, DEFA5, HDAC5, DLL4, HDAC4, TXNDC12, NBPF10, ZNF143, CP
